Organism: Homo sapiens
Source: HGNC, mainclass

Members (6):
1. EPX, LPO, MPO, PXDN, PXDNL, TPO

Category: Heme peroxidases